Ligand: Ghrl
Organism: Rattus norvegicus
Protein name: Appetite-regulating hormone

Receptors in cell-cell communication lists:
1. Ghsr (Growth hormone secretagogue receptor type 1): listed by ConnectomeDB2025; PMID 10604470, 11227737, 11314756, 12907757, 15905359, 21402696
2. Gpr39: listed by ConnectomeDB2025; inferred from the human pair; PMID 16284174